# H2O (part 15 of 15)
KEGG compound C00001

## Reactions
- (3R)-3-{[Carboxy(hydroxy)methyl]amino}fatty acid + 2-Oxoglutarate + Oxygen <=> (3R)-3-Isocyanyl-fatty acid + Succinate + 2 CO2 + 2 H2O (R13013, EC 1.14.11.78)
- (3R)-3-[(Carboxylmethyl)amino]fatty acid + 2 2-Oxoglutarate + 2 Oxygen <=> (3R)-3-Isocyanyl-fatty acid + 2 Succinate + 3 CO2 + 2 H2O (R13014, EC 1.14.11.78)
- Betaine + NADH + H+ + Oxygen <=> N,N-Dimethylglycine + NAD+ + Formaldehyde + H2O (R13016, EC 1.14.13.251)
- Sulfoquinovose + Reduced FMN + Oxygen <=> 6-Dehydro-D-glucose + FMN + Sulfite + H2O (R13017, EC 1.14.14.181)
- 2alpha-Hydroxytaxusin + [Reduced NADPH---hemoprotein reductase] + Oxygen <=> 2alpha,7beta-Dihydroxytaxusin + [Oxidized NADPH---hemoprotein reductase] + H2O (R13018, EC 1.14.14.182)
- Taxusin + [Reduced NADPH---hemoprotein reductase] + Oxygen <=> 2alpha-Hydroxytaxusin + [Oxidized NADPH---hemoprotein reductase] + H2O (R13019, EC 1.14.14.183)
- 7beta-Hydroxytaxusin + [Reduced NADPH---hemoprotein reductase] + Oxygen <=> 2alpha,7beta-Dihydroxytaxusin + [Oxidized NADPH---hemoprotein reductase] + H2O (R13020, EC 1.14.14.183)
- Secondary-alkyl amine + NAD+ + H2O <=> Ketone + NADH + Ammonia + H+ (R13021, EC 1.4.1.28)
- Secondary-alkyl amine + NADP+ + H2O <=> Ketone + NADPH + Ammonia + H+ (R13022, EC 1.4.1.28)
- Iminoaspartate + H2O <=> Oxaloacetate + Ammonia (R13023, EC 1.4.1.21)
- 2-[(3S,4R,5R)-3,4,5,6-Tetrahydroxy-2-oxohexylidene]amine + H2O <=> D-Glucosone + Amine (R13025, EC 1.5.3.25)
- N-(1-Deoxy-D-fructos-1-yl)amine + Oxygen + H2O <=> D-Glucosone + Amine + Hydrogen peroxide (R13026, EC 1.5.3.25)
- N-(1-Deoxy-D-fructos-1-yl)amine + Oxygen + H2O <=> (1-Deoxy-D-fructos-1-yl)amine + Aldehyde + Hydrogen peroxide (R13027, EC 1.5.3.26)
- N,N-Dimethylglycine + 2 Oxidized ferredoxin + H2O <=> Sarcosine + Formaldehyde + 2 Reduced ferredoxin + 2 H+ (R13028, EC 1.5.7.3)
- Sarcosine + 2 Oxidized ferredoxin + H2O <=> Glycine + Formaldehyde + 2 Reduced ferredoxin + 2 H+ (R13029, EC 1.5.7.3)
- L-Tyrosine + NADPH + Oxygen + H+ <=> 3,4-Dihydroxy-L-phenylalanine + NADP+ + H2O (R13031, EC 1.14.-.-)
- 3,4-Dihydroxy-L-phenylalanine + NADPH + Oxygen + H+ <=> 2-Carboxy-2,3-dihydro-5,6-dihydroxyindole + NADP+ + 2 H2O (R13032, EC 1.14.-.-)
- (3R)-3-[(Carboxylmethyl)amino]fatty acid + Acyl-carrier protein <=> trans-2,3-Dehydroacyl-[acyl-carrier protein] + Glycine + H2O (R13038, EC 4.3.2.11)
- 2 Glutathione + 12(S)-HPETE <=> Glutathione disulfide + 12(S)-HETE + H2O (R13043, EC 1.11.1.12)
- 12(R)-HPETE <=> 12-OxoETE + H2O (R13044, EC 4.2.1.152)
- 12(S)-HPETE <=> 12-OxoETE + H2O (R13045, EC 4.2.1.152)
- Poly[(1->4)-beta-D-glucuronosyl-(1->4)-N-acetyl-alpha-D-glucosaminyl] + H2O <=> Heparosan D-glucuronate + Acetate (R13046, EC 3.5.1.-)
- Daidzin + H2O <=> Daidzein + beta-D-Glucose (R13051, EC 3.2.1.21)
- Genistin + H2O <=> Genistein + beta-D-Glucose (R13052, EC 3.2.1.21)
- alpha-Linolenoyl-[glycerolipid] + 2 Ferrocytochrome b5 + Oxygen + 2 H+ <=> Stearidonoyl-[glycerolipid] + 2 Ferricytochrome b5 + 2 H2O (R13058, EC 1.14.19.47)
- Linoleoyl-[glycerolipid] + 2 Ferrocytochrome b5 + Oxygen + 2 H+ <=> gamma-Linolenoyl-[glycerolipid] + 2 Ferricytochrome b5 + 2 H2O (R13059, EC 1.14.19.47)
- Rutin + H2O <=> Isoquercitrin + beta-L-Rhamnose (R13063, EC 3.2.1.40)
- Naringin + H2O <=> Naringenin 7-O-beta-D-glucoside + beta-L-Rhamnose (R13064, EC 3.2.1.40)
- Isoquercitrin + H2O <=> Quercetin + beta-D-Glucose (R13065, EC 3.2.1.21)
- (2E,4E)-2,4-Dihydroxy-4-[6-(4-hydroxyphenyl)-2,4-dioxodihydro-2H-pyran-3(4H)-ylidene]but-2-enoate + H2O <=> 5-(4-Hydroxyphenyl)-3-oxovalero-delta-lactone + Oxaloacetate (R13076)
- 5-(4-Hydroxyphenyl)-3-oxovalero-delta-lactone + H2O <=> 5-Hydroxy-5-(4-hydroxyphenyl)-3-oxopentanoate (R13077)
- 4-Hydroxy-4-(4-hydroxyphenyl)-butan-2-one <=> 4-Hydroxycinnamoylmethane + H2O (R13079)
- Adenine in double-stranded RNA + H2O <=> Hypoxanthine in double-stranded RNA + Ammonia (R13080, EC 3.5.4.37)
- Naringenin 7-O-beta-D-glucoside + H2O <=> Naringenin + beta-D-Glucose (R13081, EC 3.2.1.21)
- 3-Hydroxyphloretin + H2O <=> 3,4-Dihydroxyphenylpropanoate + Phloroglucinol (R13082, EC 3.7.1.4)
- Alphitonin + 2 H2O <=> 3,4-Dihydroxyphenylacetate + Phloroglucinol + CO2 + 2 H+ (R13085)
- D-Ribulose 1,5-bisphosphate + H2O <=> D-Ribulose 1-phosphate + Orthophosphate (R13090, EC 3.1.3.109)
- (-)-Camphor + Reduced putidaredoxin + Oxygen <=> (-)-3-exo-Hydroxycamphor + Oxidized putidaredoxin + H2O (R13092, EC 1.14.15.1)
- Geranylgeranyl diphosphate + H2O <=> Neoverrucosan-5beta-ol + Diphosphate (R13100, EC 4.2.3.207)
- Geranylgeranyl diphosphate + H2O <=> Verrucosan-2beta-ol + Diphosphate (R13101, EC 4.2.3.208)
- 5-Hydroxymethylcytosine in DNA + 2-Oxoglutarate + Oxygen <=> 5-Formylcytosine in DNA + Succinate + CO2 + H2O (R13108, EC 1.14.11.80)
- Cyclopeptine + 2-Oxoglutarate + Oxygen <=> Dehydrocyclopeptine + Succinate + CO2 + H2O (R13110, EC 1.14.11.81)
- (2E)-2-Aminobut-2-enoate + H2O <=> L-Homoserine (R13114, EC 4.4.1.43)
- Canavanine + H2O <=> L-Homoserine + N-Hydroxyguanidine (R13115, EC 4.4.1.43)
- (+)-exo-beta-Bergamotene + 2 [Reduced NADPH---hemoprotein reductase] + 3 Oxygen <=> 5-Dehydro-6-demethoxyfumagillol + 2 [Oxidized NADPH---hemoprotein reductase] + 3 H2O (R13117, EC 1.14.14.184)
- (+)-exo-beta-Bergamotene + [Reduced NADPH---hemoprotein reductase] + Oxygen <=> (5R)-Hydroxy-(+)-exo-beta-bergamotene + [Oxidized NADPH---hemoprotein reductase] + H2O (R13118, EC 1.14.14.184)
- (5R)-Hydroxy-(+)-exo-beta-bergamotene + Oxygen <=> (3S)-3-[2-Methyl-3-(3-methylbut-2-en-1-yl)oxiran-2-yl]-4-methylidenecyclohexan-1-one + H2O (R13119, EC 1.14.14.184)
- (3S)-3-[2-Methyl-3-(3-methylbut-2-en-1-yl)oxiran-2-yl]-4-methylidenecyclohexan-1-one + [Reduced NADPH---hemoprotein reductase] + Oxygen <=> 5-Dehydro-6-demethoxyfumagillol + [Oxidized NADPH---hemoprotein reductase] + H2O (R13120, EC 1.14.14.184)
- Palatinose + H2O <=> alpha-D-Glucose + D-Fructose (R13126, EC 3.2.1.219)
- Isopentenyl diphosphate + H2O <=> Isopentenyl phosphate + Orthophosphate (R13127, EC 3.6.1.76)
- 3-Ketosucrose + H2O <=> 3-Dehydro-D-glucopyranose + D-Fructose (R13128, EC 3.2.1.218)
- N-(4-Aminobutylpyrrolinium) ion + Oxygen + H2O <=> N-(4-Oxobutylpyrrolinium) ion + Ammonia + Hydrogen peroxide (R13139, EC 1.4.3.27)
- sym-Homospermidine + 2 Oxygen + H2O <=> 1-Formylpyrrolizidine + 2 Hydrogen peroxide + 2 Ammonia (R13141, EC 1.4.3.27)
- 2,6-Dichloro-p-benzoquinone + H2O <=> 2-Chloro-6-hydroxy-1,4-benzoquinone + Cl- (R13142, EC 1.14.14.173)
- L-Glutamate 5-semialdehyde + NADP+ + H2O <=> L-Glutamate + NADPH + H+ (R13148, EC 1.2.1.88)
- D-Glucosylsphingosine + H2O <=> D-Glucose + Sphingosine (R13178, EC 3.2.1.45)
- Psychosine + H2O <=> D-Galactose + Sphingosine (R13179, EC 3.2.1.46)
- Enzyme N6-(lipoyl)lysine + NAD+ + H2O <=> [Lipoyl-carrier protein]-L-lysine + 2''-O-Lipoyl-ADP-D-ribose + Nicotinamide (R13186, EC 2.3.1.313)
- Ergosteryl-3beta-O-L-aspartate + H2O <=> Ergosterol + L-Aspartate (R13190, EC 3.1.1.121)
- Ipecoside + H2O <=> Ipecoside aglycone + D-Glucose (R13191, EC 3.2.1.220)
- (1R)-(2-Amino-1-hydroxyethyl)phosphonate <=> (E)-2-Aminoethenylphosphonate + H2O (R13193, EC 4.3.1.33)
- (E)-2-Aminoethenylphosphonate + H2O <=> Phosphonoacetaldehyde + Ammonia (R13194, EC 4.3.1.33)
- 6 CO2 + 6 H2O <=> alpha-D-Glucose + 6 Oxygen (R13204)
- 9 ATP + 6 NADPH + 3 CO2 + 5 H2O + 6 H+ <=> 9 ADP + 6 NADP+ + D-Glyceraldehyde 3-phosphate + 8 Orthophosphate (R13205)
- 3 ATP + NADPH + 3 CO2 + HCO3- + NADH + 4 Reduced ferredoxin + Hydroquinone + 6 H+ <=> 3 ADP + NADP+ + Oxaloacetate + 3 Orthophosphate + NAD+ + 4 Oxidized ferredoxin + Quinone + H2O (R13206)
- ATP + 2 NADPH + 2 CO2 + CoA + NADH + 2 Reduced ferredoxin + 5 H+ <=> ADP + 2 NADP+ + Acetyl-CoA + Orthophosphate + NAD+ + 2 Oxidized ferredoxin + 2 H2O (R13208)
- 5 ATP + 6 NADPH + 3 HCO3- + Quinone + 6 H+ <=> 3 ADP + 2 AMP + 6 NADP+ + Pyruvate + 3 Orthophosphate + 2 Diphosphate + Hydroquinone + H2O (R13209)
- 3 ATP + 2 NADPH + 2 CO2 + CoA + 2 Reduced ferredoxin + Hydroquinone + H2O + 4 H+ <=> ADP + 2 AMP + 2 NADP+ + Acetyl-CoA + 3 Orthophosphate + Diphosphate + 2 Oxidized ferredoxin + Quinone (R13210)
- 4 ATP + 5 NADPH + 2 HCO3- + CoA + NAD+ + 4 H+ <=> 2 ADP + 2 AMP + 5 NADP+ + Acetyl-CoA + 2 Orthophosphate + 2 Diphosphate + NADH + H2O (R13211)
- 5alpha-Pregnane-3,20-dione + [Reduced NADPH---hemoprotein reductase] + Oxygen <=> 5alpha-Pregnan-17alpha-ol-3,20-dione + [Oxidized NADPH---hemoprotein reductase] + H2O (R13212, EC 1.14.14.19)
- Allopregnanolone + [Reduced NADPH---hemoprotein reductase] + Oxygen <=> 5alpha-Pregnane-3alpha,17alpha-diol-20-one + [Oxidized NADPH---hemoprotein reductase] + H2O (R13213, EC 1.14.14.19)
- 5alpha-Pregnane-3alpha,17alpha-diol-20-one + [Reduced NADPH---hemoprotein reductase] + Oxygen <=> Androsterone + Acetate + [Oxidized NADPH---hemoprotein reductase] + H2O (R13218, EC 1.14.14.32)
- 3 ATP + NADPH + 3 CO2 + HCO3- + 2 NADH + 4 Reduced ferredoxin + 7 H+ <=> 3 ADP + NADP+ + Oxaloacetate + 3 Orthophosphate + 2 NAD+ + 4 Oxidized ferredoxin + H2O (R13222)
- trans,trans-Farnesyl diphosphate + H2O <=> (+)-delta-Cadinol + Diphosphate (R13226, EC 4.2.3.212)
- all-trans-Hexaprenyl diphosphate + H2O <=> Colleterpenol + Diphosphate (R13228, EC 4.2.3.213)
- Carbendazim + H2O <=> 2-Aminobenzimidazole + CO2 + Methanol (R13238, EC 3.1.1.122)
- Carbendazim + H2O <=> N-(1H-1,3-Benzodiazol-2-yl)carbamate + Methanol (R13239, EC 3.1.1.122)
- ATP + 3-Aminoavenalumate + Nitrite <=> AMP + Diphosphate + 3-Diazoavenalumate + H2O (R13241, EC 6.7.1.2)
- 3-Carboxymethyl-3-hydroxy-acyl-[acp] <=> 4-Carboxy-3-alkylbut-2-enoyl-[acyl-carrier protein] + H2O (R13242, EC 4.2.1.181)
- D-myo-Inositol 1,2,4,5,6-pentakisphosphate + H2O <=> 1D-myo-Inositol 1,2,5,6-tetrakisphosphate + Orthophosphate (R13243, EC 3.1.3.62)
- 1D-myo-Inositol 1,2,5,6-tetrakisphosphate + H2O <=> 1D-myo-Inositol 1,2,6-trisphosphate + Orthophosphate (R13244, EC 3.1.3.62)
- 1D-myo-Inositol 1,2,6-trisphosphate + H2O <=> 1D-myo-Inositol 1,2-bisphosphate + Orthophosphate (R13245, EC 3.1.3.62)
- 1D-myo-Inositol 1,2-bisphosphate + H2O <=> 1D-myo-Inositol 2-phosphate + Orthophosphate (R13246, EC 3.1.3.62)
- 2 Hydroquinone + Oxygen + 8 H+ <=> 2 Quinone + 2 H2O + 8 H+ (R13247, EC 7.1.1.3)
- 4 Fe2+ + Oxygen + 6 H2O <=> 4 Iron(III) oxide-hydroxide + 8 H+ (R13250, EC 1.16.3.2)
- 2 Fe2+ + Oxygen + 4 H2O <=> 2 Iron(III) oxide-hydroxide + 4 H+ + Hydrogen peroxide (R13251, EC 1.16.3.2)
- 2 Fe2+ + Hydrogen peroxide + 2 H2O <=> 2 Iron(III) oxide-hydroxide + 4 H+ (R13252, EC 1.16.3.2)
- Deacetylipecoside + H2O <=> N-Deacetylipecoside aglycone + D-Glucose (R13253, EC 3.2.1.220)
- 6-O-Methyl-N-deacetylipecoside + H2O <=> 6-O-Methyl-N-deacetylipecoside aglycone + D-Glucose (R13254, EC 3.2.1.220)
- Acetyl-CoA + n Malonyl-CoA + n NADPH + n NADH + 2n H+ <=> Very-long-chain acyl-CoA + n CoA + n CO2 + n NADP+ + n NAD+ + n H2O (R13255, EC 2.3.1.-)
- Long-chain (3R)-3-hydroxyacyl-[acyl-carrier protein] <=> Long-chain trans-2-enoyl-[acyl-carrier protein] + H2O (R13260, EC 4.2.1.-)
- Very-long-chain (3R)-3-hydroxyacyl-[acyl-carrier protein] <=> Very-long-chain trans-2-enoyl-[acyl-carrier protein] + H2O (R13264, EC 4.2.1.-)
- Ultra-long-chain mono-unsaturated (3R)-3-hydroxyacyl-[acyl-carrier protein] <=> Ultra-long-chain mono-unsaturated trans-2-enoyl-[acyl-carrier protein] + H2O (R13268, EC 4.2.1.-)
- Ultra-long-chain di-unsaturated (3R)-3-hydroxyacyl-[acyl-carrier protein] <=> Ultra-long-chain di-unsaturated trans-2-enoyl-[acyl-carrier protein] + H2O (R13272, EC 4.2.1.-)
- Trehalose dimycolate + H2O <=> Mycolic acid + Trehalose monomycolate (R13279)
- Putrescine + NADPH + H+ + Oxygen <=> N-Hydroxyputrescine + NADP+ + H2O (R13286, EC 1.14.13.252)
- 4-Coumarate + H2O <=> 3-Hydroxy-3-(4-hydroxyphenyl)propanoate (R13287, EC 4.1.2.66)
- 4-Coumarate + H2O <=> 4-Hydroxybenzaldehyde + Acetate (R13289, EC 4.1.2.66)
- 5,20-Epoxytax-11-en-4alpha-ol + [Reduced NADPH---hemoprotein reductase] + Oxygen <=> 5,20-Epoxytax-11-ene-4alpha,9alpha-diol + [Oxidized NADPH---hemoprotein reductase] + H2O (R13290, EC 1.14.14.185)
- N1-[(S)-3-amino-3-carboxypropyl]agmatine + NADP+ + H2O <=> Agmatine + L-Aspartate 4-semialdehyde + NADPH + H+ (R13291, EC 1.5.1.55)
- Betaine-CoA + H2O <=> Betaine + CoA (R13307, EC 3.1.2.33)
- L-Arginine + 2 H2O <=> L-Ornithine + CO2 + 2 Ammonia (R13308, EC 3.5.3.27)
- (R)-Salsolinol + H2O <=> Dopamine + Acetaldehyde (R13309, EC 3.5.99.12)
- (9Z,11E)-(13S)-13-Hydroperoxyoctadeca-9,11-dienoic acid <=> (9Z,11E)-12-[(1E)-Hex-1-en-1-yloxy]dodeca-9,11-dienoic acid + H2O (R13321, EC 4.2.1.183)
- Ferulate + H2O <=> 3-Hydroxy-3-(4-hydroxy-3-methoxyphenyl)propanoate (R13322, EC 4.1.2.65)
- Ferulate + H2O <=> 4-Hydroxy-3-methoxy-benzaldehyde + Acetate (R13324, EC 4.1.2.65)
- Cyclohexane-1-carboxylate + 2 Reduced ferredoxin + Oxygen + 2 H+ <=> trans-4-Hydroxycyclohexanecarboxylate + 2 Oxidized ferredoxin + H2O (R13327, EC 1.14.15.40)
- 17-Dehydropreakuammicine + H2O <=> Norfluorocurarine + Methanol + CO2 (R13330, EC 3.1.1.123)
- Norfluorocurarine + [Reduced NADPH---hemoprotein reductase] + Oxygen <=> 18-Hydroxynorfluorocurarine + [Oxidized NADPH---hemoprotein reductase] + H2O (R13332, EC 1.14.14.188)
- Prestrychnine <=> Strychnine + CO2 + H2O (R13336)
- Prestrychnine <=> Isostrychnine + CO2 + H2O (R13337)
- Strychnine + [Reduced NADPH---hemoprotein reductase] + Oxygen <=> 10-Hydroxystrychnine + [Oxidized NADPH---hemoprotein reductase] + H2O (R13338, EC 1.14.14.189)
- beta-Colubrine + [Reduced NADPH---hemoprotein reductase] + Oxygen <=> 11-Demethylbrucine + [Oxidized NADPH---hemoprotein reductase] + H2O (R13340, EC 1.14.14.190)
- (19E)-Geissoschizine + Oxygen + [Reduced NADPH---hemoprotein reductase] + H+ <=> 3,17-Didehydrostemmadenine + [Oxidized NADPH---hemoprotein reductase] + 2 H2O (R13342, EC 1.14.19.80)
- 2 3-Amino-1,5-dihydropyridine-2,6-dione + Oxygen <=> Indigoidine + 2 H2O (R13354, EC 4.3.3.9)
- 2 ATP + 2 L-Glutamine + Oxygen + 2 FMN <=> 2 AMP + 2 Diphosphate + Indigoidine + 2 H2O + 2 Reduced FMN (R13355, EC 4.3.3.9)
- 4'-Phosphooxetanocin A + H2O <=> Oxetanocin A + Orthophosphate (R13364, EC 3.1.3.112)
- [Protein]-L-serine + [Protein]-L-cysteine <=> [Protein] with lanthionine crosslink + H2O (R13365, EC 3.13.2.4)
- [Protein]-L-serine <=> [Protein]-dehydroalanine + H2O (R13366, EC 3.13.2.4)
- [Protein]-L-threonine + [Protein]-L-cysteine <=> [Protein] with 3-methyllanthionine crosslink + H2O (R13368, EC 3.13.2.4)
- [Protein]-L-threonine <=> [Protein]-(Z)-2-aminobutenoate + H2O (R13369, EC 3.13.2.4)
- trans,octacis-Decaprenylphospho-beta-D-ribofuranose 5-phosphate + H2O <=> trans,octacis-Decaprenylphospho-beta-D-ribofuranose + Orthophosphate (R13371, EC 3.1.3.111)
- (19E)-Geissoschizine + [Reduced NADPH---hemoprotein reductase] + Oxygen <=> Rhazimal + [Oxidized NADPH---hemoprotein reductase] + 2 H2O (R13378, EC 1.14.14.187)
- (19E)-Geissoschizine + Oxygen + [Reduced NADPH---hemoprotein reductase] <=> Akuammicine + Formate + [Oxidized NADPH---hemoprotein reductase] + H2O (R13381, EC 1.14.19.80)
- 17-Dehydropreakuammicine + H2O <=> 17-Dehydropreakuammicine hydrate (R13382, EC 1.14.19.80)
- N-Monomethyl-2-aminoethylphosphonate + Oxygen + H2O <=> Phosphonoacetaldehyde + Methylamine + Hydrogen peroxide (R13384, EC 1.5.3.27)
- Alkanesulfonate + H2O + 2 Oxidized ferredoxin <=> Aldehyde + Sulfite + 2 Reduced ferredoxin (R13385, EC 1.97.1.13)
- Aldehyde + H2O + Oxidized ferredoxin <=> Carboxylate + 2 Reduced ferredoxin + H+ (R13386, EC 1.97.1.13)
- Alkanesulfonate + 2 H2O + 4 Oxidized ferredoxin <=> Carboxylate + Sulfite + 4 Reduced ferredoxin + H+ (R13387, EC 1.97.1.13)
- p-Benzoquinone + Selenite + H2O + 2 H+ <=> Hydroquinone + Selenate (R13388, EC 1.97.1.14)
- 2-Aminoethylphosphonate + Oxygen + H2O <=> Phosphonoacetaldehyde + Ammonia + Hydrogen peroxide (R13389, EC 1.5.3.27)
- C22963 + H2O <=> C22964 + Unsaturated fatty acid (R13394, EC 3.1.1.-)
- C22966 + H2O <=> C22967 + Unsaturated fatty acid (R13395, EC 3.1.1.-)
- C22970 + H2O <=> C22971 + Hexadecanoic acid (R13398, EC 3.-.-.-)
- C22971 + H2O <=> C22963 + Ethanolamine phosphate (R13399, EC 3.1.-.-)
- Tetrathionate + H2O <=> Thiosulfate + Sulfur + Sulfate + H+ (R13400, EC 3.12.1.-)
- L-Cysteine + 2 Oxygen <=> 2-Oxoethane-1-sulfonamide + CO2 + H2O (R13404, EC 1.13.11.95)
- L-Cysteine + Oxygen <=> (Z)-(2-Aminovinyl)sulfanolate + CO2 + H2O (R13405, EC 1.13.11.95)
- (Z)-2-Aminoethene-1-sulfonate + H2O <=> 2-Oxoethane-1-sulfonamide + H2O (R13407, EC 1.13.11.95)
- 2-Polyprenyl-3-methyl-6-methoxy-1,4-benzoquinone + NADH + Oxygen <=> 2-Polyprenyl-3-methyl-5-hydroxy-6-methoxy-1,4-benzoquinone + NAD+ + H2O (R13408, EC 1.14.13.253)
- L-Tryptophan + Nitric oxide + Oxygen + Reduced ferredoxin + H+ <=> 4-Nitro-L-tryptophan + H2O + Oxidized ferredoxin (R13417, EC 1.14.15.41)
- 3-Oxoacyl-[acyl-carrier protein] + Glycerone phosphate <=> (4-Alkanoyl-5-oxo-2,5-dihydrofuran-3-yl)methyl phosphate + H2O + Acyl-carrier protein (R13418, EC 2.3.1.277)
- 2-Oxo-3-(phosphooxy)propyl 3-oxoalkanoate <=> (4-Alkanoyl-5-oxo-2,5-dihydrofuran-3-yl)methyl phosphate + H2O (R13419, EC 2.3.1.277)
- Urea + 2 H2O <=> HCO3- + 2 Ammonia (R13420, EC 3.5.1.5)
- Urea + H2O <=> Carbamate + Ammonia (R13421, EC 3.5.1.5)
- Met-Arg-Tyr-Leu-His + Nitric oxide + Oxygen + Reduced ferredoxin + H+ <=> Met-Arg-(3-NO2)-Tyr-Leu-His + H2O + Oxidized ferredoxin (R13422, EC 1.14.15.42)
- Nocardicin C + 2 Reduced ferredoxin + Oxygen + 2 H+ <=> 2'-N-Hydroxynocardicin C + 2 Oxidized ferredoxin + H2O (R13423, EC 1.14.15.43)
- 2'-N-Hydroxynocardicin C + 2 Reduced ferredoxin + Oxygen + 2 H+ <=> 2'-N,N-Dihydroxynocardicin C + 2 Oxidized ferredoxin + H2O (R13424, EC 1.14.15.43)
- 2'-N,N-Dihydroxynocardicin C <=> Nocardicin A + H2O (R13425, EC 1.14.15.43)
- 2-Polyprenyl-6-methoxyphenol + 2 Reduced [2Fe-2S] ferredoxin + Oxygen + 2 H+ <=> 2-Methoxy-6-all-trans-polyprenyl-1,4-benzoquinol + 2 Oxidized [2Fe-2S] ferredoxin + H2O (R13426, EC 1.14.15.46)
- nLc4 + H2O <=> N-Acetyllactosamine + Lactose (R13436, EC 3.2.1.227)
- N-Monomethyl-2-aminoethylphosphonate + Acceptor + H2O <=> Phosphonoacetaldehyde + Methylamine + Reduced acceptor (R13438, EC 1.5.99.16)
- 5,20-Epoxytax-11-ene-4alpha,9alpha-diol + 2-Oxoglutarate + Oxygen <=> 4-Hydroxy-4alpha,5beta-5,20-epoxytax-11-en-9-one + Succinate + CO2 + H2O (R13443, EC 1.14.20.16)
- S,S-Dimethyl-beta-propiothetin + H2O <=> Dimethyl sulfide + 3-Hydroxypropanoate (R13452)
- 21-Deoxycortisol + [Reduced NADPH---hemoprotein reductase] + Oxygen <=> 11beta-Hydroxyandrost-4-ene-3,17-dione + Acetate + [Oxidized NADPH---hemoprotein reductase] + H2O (R13460, EC 1.14.14.32)
- D-erythro-3-Hydroxyaspartate <=> Iminoaspartate + H2O (R13464, EC 4.2.1.184)
- 3-Oxocholest-4,24-dien-26-oyl-CoA + H2O <=> 24-Hydroxy-3-oxocholest-4-en-26-oyl-CoA (R13465)
- 3-Oxochol-4,22-dien-24-oyl-CoA + H2O <=> (22S)-Hydroxy-3-oxochol-4-en-24-oyl-CoA (R13469)
- 3-Oxo-4,17-pregnadiene-20-carboxyl-CoA + H2O <=> 17-Hydroxy-3-oxo-4-pregnene-20-carboxyl-CoA (R13473, EC 4.2.1.-)
- (2E)-3-[(3aS,4S,5R,7aS)-5-Hydroxy-7a-methyl-1-oxooctahydro-1H-inden-4-yl]prop-2-enoyl-CoA + H2O <=> 3-[(3aS,4S,5R,7aS)-5-Hydroxy-7a-methyl-1-oxooctahydro-1H-inden-4-yl]-3-hydroxypropanoyl-CoA (R13477, EC 4.2.1.-)
- (7aS)-7a-Methyl-1,5-dioxo-2,3,5,6,7,7a-hexahydro-1H-indene-4-carboxyl-CoA + H2O <=> (3R)-2-(2-carboxyethyl)-3-methyl-6-oxocyclohex-1-ene-1-carboxyl-CoA (R13481, EC 4.1.-.-)
- (3R)-2-(2-carboxyethyl)-3-methyl-6-oxocyclohex-1-ene-1-carboxyl-CoA + H2O <=> 9-Carboxy-6-methyl-3,7-dioxononanoyl-CoA (R13482, EC 4.1.-.-)
- (2E)-7-Carboxy-4-methyl-5-oxohept-2-enoyl-CoA + H2O <=> 7-Carboxy-3-hydroxy-4-methyl-5-oxoheptanoyl-CoA (R13485, EC 4.2.1.-)
- 2 (R)-Torosachrysone + Hydrogen peroxide <=> Phlegmacin + 2 H2O (R13491, EC 1.11.2.7)
- L-Tryptophan + Hydrogen peroxide <=> 5-Hydroxy-L-tryptophan + H2O (R13492, EC 1.11.2.8)
- Taxa-4(20),11(12)-dien-5alpha-yl acetate + [Reduced NADPH---hemoprotein reductase] + Oxygen <=> 5,20-Epoxytaxa-11-en-4alpha-yl acetate + [Oxidized NADPH---hemoprotein reductase] + H2O (R13493, EC 1.14.14.191)
- 10-Deacetyl-1-deoxybaccatin III + [Reduced NADPH---hemoprotein reductase] + Oxygen <=> 10-Deacetylbaccatin III + [Oxidized NADPH---hemoprotein reductase] + H2O (R13494, EC 1.14.14.192)
- (S)-4-(1-Methylpyrrolidin-2-yl)-3-oxobutanoate + [Reduced NADPH---hemoprotein reductase] + Oxygen <=> Ecgonone + [Oxidized NADPH---hemoprotein reductase] + 2 H2O (R13495, EC 1.14.14.194)
- Littorine + [Reduced NADPH---hemoprotein reductase] + Oxygen <=> 3-Hydroxylittorine + [Oxidized NADPH---hemoprotein reductase] + H2O (R13503, EC 1.14.14.195)
- 3-Hydroxylittorine <=> Hyoscyamine aldehyde + H2O (R13504, EC 1.14.14.195)
- 2 Malonyl-CoA + H2O <=> 3-Oxoglutarate + 2 CoA + CO2 (R13516, EC 2.3.1.333)
- para-Substituted 2-methoxyphenol + Oxygen <=> meta-Substituted 3-methoxy-1,2-benzoquinone + H2O (R13519, EC 1.14.18.13)
- 2 meta-Substituted 3-methoxybenzene-1,2-diol + Oxygen <=> 2 meta-Substituted 3-methoxy-1,2-benzoquinone + 2 H2O (R13522, EC 1.14.18.13)
- Punicalagin + 2 H2O <=> Punicalin + Hexahydroxydiphenic acid (R13524, EC 3.1.1.124)
- Hexahydroxydiphenic acid <=> Ellagic acid + 2 H2O (R13525, EC 3.1.1.124)
- [Protein]-S-sulfanyl-L-cysteine + 2 Protein N6-(lipoyl)lysine + 3 H2O <=> [Protein]-L-cysteine + 2 [Protein]-N6-[(R)-dihydrolipoyl]-L-lysine + Sulfite (R13542, EC 1.8.4.17)
- 4-(1-Methyl-2-pyrrolidinyl)-3-oxobutanoate + [Reduced NADPH---hemoprotein reductase] + Oxygen <=> Ecgonone + [Oxidized NADPH---hemoprotein reductase] + 2 H2O (R13546, EC 1.14.14.194)
- C23073 + H2O <=> 8-Dehydroxythienamycin + Pantothenate (R13547)
- 5,20-Epoxytaxa-11-en-4alpha-yl acetate + [Reduced NADPH---hemoprotein reductase] + Oxygen <=> 5,20-Epoxy-9alpha-hydroxytaxa-11-en-4alpha-yl acetate + [Oxidized NADPH---hemoprotein reductase] + H2O (R13550, EC 1.14.14.185)
- 5,20-Epoxy-9alpha-hydroxytaxa-11-en-4alpha-yl acetate + 2-Oxoglutarate + Oxygen <=> 5,20-Epoxy-9-oxotaxa-11-en-4alpha-yl acetate + Succinate + CO2 + H2O (R13551, EC 1.14.20.16)
- 4-Nitrobenzoate + 2 NADPH + 2 H+ <=> 4-Hydroxylaminobenzoate + 2 NADP+ + H2O (R13557, EC 1.7.1.-)
- 4-Hydroxylaminobenzoate + H2O <=> 3,4-Dihydroxybenzoate + Ammonia (R13558, EC 4.3.3.-)
- 6-Sulfo-alpha-D-quinovose + Reduced FMN + Oxygen <=> 6-Dehydro-D-glucose + FMN + Sulfite + H2O (R13569, EC 1.14.14.181)
- 6-Sulfo-beta-D-quinovose + Reduced FMN + Oxygen <=> 6-Dehydro-D-glucose + FMN + Sulfite + H2O (R13570, EC 1.14.14.181)

## Pathways
- Oxidative phosphorylation (map00190)
- Photosynthesis (map00195)
- Carbon fixation in photosynthetic organisms (map00710)
- Metabolic pathways (map01100)
- Thyroid hormone synthesis (map04918)
- Renin secretion (map04924)
- Vasopressin-regulated water reabsorption (map04962)
- Proximal tubule bicarbonate reclamation (map04964)
- Collecting duct acid secretion (map04966)
- Salivary secretion (map04970)
- Gastric acid secretion (map04971)
- Pancreatic secretion (map04972)
- Bile secretion (map04976)
- Amyotrophic lateral sclerosis (map05014)
- Pathways of neurodegeneration - multiple diseases (map05022)
- Chemical carcinogenesis - reactive oxygen species (map05208)
- Diabetic cardiomyopathy (map05415)

## Modules
- Cytochrome bd ubiquinol oxidase (M00153)
- Cytochrome c oxidase (M00154)
- Cytochrome c oxidase, prokaryotes (M00155)
- Cytochrome c oxidase, cbb3-type (M00156)
- F-type ATPase, prokaryotes and chloroplasts (M00157)
- F-type ATPase, eukaryotes (M00158)
- V/A-type ATPase, prokaryotes (M00159)
- V-type ATPase, eukaryotes (M00160)
- Photosystem II (M00161)
- Cytochrome aa3-600 menaquinol oxidase (M00416)
- Cytochrome o ubiquinol oxidase (M00417)

## Networks
- Mitochondrial ROS formation (cancer) (nt06252)
- Antioxidant system (cancer) (nt06253)
- Alzheimer disease (nt06460)
- Pathways of neurodegeneration (nt06466)

## Comment
- Same as: D00001

## Cross-references
- CAS: 7732-18-5
- PubChem: 3303
- ChEBI: 15377
- PDB-CCD: HOH[PDBj] O[PDBj]
- J-GLOBAL: J43.587B
